Possible Homo sapiens genes, matched automatically to the figure's text: CASP8, CASP3, CASP6, CASP7, CASP10, CASP9, AKT3, CASP2, CASP1, CASP5, EIF2AK3, AKT2, CASP14, CASP12, CASP4, AKT1

Caption: Neuroprotective mechanism of 1T3O. When cells are stimulated by 6-OHDA, a significant increase in ROS is observed. The transcription factor Nrf2 is activated, enters the nucleus, and binds to AREs to initiate transcription and induce the production of type-II enzymes, HO-1 and SOD, for cell protection. This is known as the endogenous antioxidant mechanism. 6-OHDA causes cellular apoptosis by decreasing the expression of phosphorylated Akt and ERK, and significantly activating p38 phosphorylation, resulting in caspase-3 activation. Administration of 1T3O activates the PI3K/Akt signaling pathway and causes the transcription factor Nrf2 to enter the nucleus and bind to AREs to induce an increase in both HO-1 expression and SOD activity to protect cells and counter oxidative stress. In comparison with the administration of 6-OHDA alone, the administration of 1T3O can better activate this signaling pathway to elicit its protective effects. In addition, 1T3O can inhibit the expression of caspase-3 via the phosphorylation of Akt and ERK, and can also attenuate the activation of p38 to prevent subsequent activation of caspase-3 expression to achieve its antiapoptotic and neuroprotective effects.
Paper: The 1-Tosylpentan-3-one Protects against 6-Hydroxydopamine-Induced Neurotoxicity. Chien-Jen Kao, et al. Int J Mol Sci. 2017 May;18(5):1096. PMC5455005, Figure 12
Pathway figure: Neuroprotective mechanism of 1T3O
